traxoprodil mesylate
Homo sapiens, Comparative Toxicogenomics Database, MeSH C095106

Effects on cell and tissue processes:
- traxoprodil mesylate inhibits the reaction [N-Methylaspartate affects cellular calcium ion homeostasis], in Neurons (PMID 33713149)
- traxoprodil mesylate inhibits the reaction [Dextromethorphan affects endoplasmic reticulum organization], in CA1 Region, Hippocampal (PMID 28916251)
- traxoprodil mesylate inhibits the reaction [Dextromethorphan affects Golgi organization], in CA1 Region, Hippocampal (PMID 28916251)
- traxoprodil mesylate inhibits the reaction [Dextromethorphan affects nuclear membrane organization], in CA1 Region, Hippocampal (PMID 28916251)
